RNU6-37P (Homo sapiens): relations recorded in Comparative Toxicogenomics Database

RNU6-37P is affected by S-(1,2-dichlorovinyl)-L-cysteine [PMID 35811015]; lipopolysaccharide [PMID 35811015].